STING1: pathway-derived functional interactions
Reactome functional interaction network. Organism: Homo sapiens.

- STING1 acts on [catalysis, shared input] RPS27A, UBA52, UBB, UBC.
- STING1 acts on and is acted on by [activation, catalysis, same complex, shared input] IRF3, TBK1.
- STING1 acts on and is inhibited (-) by [activation, inhibition] NLRC3, TREX1.
- STING1 is acted on by [expression control] STAT3.
- STING1 is functionally linked, without direction, to [same complex, same reaction, shared input] DTX4, NLRP4.
- STING1 is functionally linked, without direction, to [same complex, shared input] STAT6, TRIM32, TRIM56.
- STING1 is functionally linked, without direction, to [same reaction] DDX41, IFI16, MRE11, PRKDC, XRCC5, XRCC6.